Reaction: 3 Oxononanoyl CoA (MNXM1091893) + CoA (MNXM727276) = Heptanoyl-COA (MNXM1093205) + acetyl-CoA (MNXM1104266)
Not balanced or not checked.
Compounds:
- 3 Oxononanoyl CoA (MNXM1091893; biggM:3ononacoa)
- CoA (MNXM727276; chebi:57287), C21H32N7O16P3S, charge -4, SMILES CC(C)(COP(=O)([O-])OP(=O)([O-])OC[C@H]1O[C@@H](N2C=NC3=C2N=CN=C3N)[C@H](O)[C@@H]1OP(=O)([O-])[O-])[C@@H](O)C(=O)NCCC(=O)NCCS
- Heptanoyl-COA (MNXM1093205; biggM:hptcoa)
- acetyl-CoA (MNXM1104266; chebi:57288), C23H34N7O17P3S, charge -4, SMILES CC(=O)SCCNC(=O)CCNC(=O)[C@H](O)C(C)(C)COP(=O)([O-])OP(=O)([O-])OC[C@H]1O[C@@H](N2C=NC3=C2N=CN=C3N)[C@H](O)[C@@H]1OP(=O)([O-])[O-]

The same reaction in each source database:
- BiGG: Acetyl-CoA + Heptanoyl-COA = Coenzyme A + 3 Oxononanoyl CoA

Names: Acetyl CoA C acyltransferase 3 oxononaryl CoA

Source identifiers: BiGG KAT11
MetaNetX MNXR159023
